Relations of Homo sapiens ALOX12 in KEGG, through Pathway Commons
These relations were computed from reaction records, so a cited paper may support only one of the underlying steps.

ALOX12 catalyses a step that follows the step catalysed by ACOT4.